Pathway: L-asparagine biosynthesis
Organism: Treponema pallidum subsp. pallidum (strain SS14)

Class: Amino-acid biosynthesis

Sub-pathway: L-asparagine from L-aspartate (ammonia route)
Step 1 of 1: Aspartate--ammonia ligase, gene asnA (TPASS_0556), UniProt B2S3E8, EC 6.3.1.1
  L-aspartate + NH4(+) + ATP = L-asparagine + AMP + diphosphate + H(+) [RHEA:11372]
  Location: Cytoplasm
  Evidence for the pathway: by sequence model
